BCCIP (BRCA2 and CDKN1A interacting protein)
Homo sapiens, CollecTRI2

Regulator class: other regulator or complex
Content: signed links from curated resources and from text mining of abstracts (ExTRI2); counts in brackets are statements of an increase or a decrease

Targets with no sign in the literature, given a positive sign by the database's default rules (1):
- CDKN1A (cyclin dependent kinase inhibitor 1A): NTNU Curated; PMID 15539944
